A biochemical reaction

Equation
Tetrahydrobiopterin + L-Phenylalanine + Oxygen <=> Dihydrobiopterin + L-Tyrosine + H2O

Compounds
- H2O (C00001, H2O)
- Oxygen (C00007, O2)
- L-Phenylalanine (C00079, C9H11NO2)
- L-Tyrosine (C00082, C9H11NO3)
- Dihydrobiopterin (C00268, C9H13N5O3)
- Tetrahydrobiopterin (C00272, C9H15N5O3)

Substrate-product pairs
- Dihydrobiopterin / Tetrahydrobiopterin (RC00023)
- L-Phenylalanine / L-Tyrosine (RC00490)

Pathways
- Phenylalanine metabolism (map00360)
- Phenylalanine, tyrosine and tryptophan biosynthesis (map00400)
- Metabolic pathways (map01100)
- Biosynthesis of amino acids (map01230)

Name of this reaction: L-phenylalanine,tetrahydrobiopterin:oxygen oxidoreductase (4-hydroxylating)
KEGG reaction R01795

Enzymes
- 1.99.1.3 Deleted entry (EC 1.14.16.1)

Orthologs
- phenylalanine-4-hydroxylase (phhA, PAH, K00500): human PAH

Comment
- two-step reaction (see R07211+R04734)

Cross-references
- RHEA: 30790
